MNXR157025: Exchange of PhePhe

Reaction: Phenylalanyl-Phenylalanine (MNXM1371315) [side 1] = Phenylalanyl-Phenylalanine (MNXM1371315) [side 2]
Mass and charge balanced. Transport between compartments.

The same reaction in each source database:
- BiGG EX_phephe_e (Exchange of PhePhe): Phenylalanyl-Phenylalanine [model boundary] = Phenylalanyl-Phenylalanine [extracellular]
